faah-1 (Fatty acid amide hydrolase 1, Q17449), Caenorhabditis elegans
============================================================

Lipid metabolism enzyme curated in SwissLipids (SLP:000000044). Curated reactions: 4.

1. H2O + anandamide => ethanolamine + (5Z,8Z,11Z,14Z)-eicosatetraenoate (RHEA:26137)
2. H2O + linoleoyl ethanolamide => ethanolamine + (9Z,12Z)-octadecadienoate (RHEA:35568)
3. H2O + N-(9Z-hexadecenoyl) ethanolamine => (9Z)-hexadecenoate + ethanolamine (RHEA:35564)
4. H2O + (5Z,8Z,11Z,14Z,17Z)-eicosapentaenoyl ethanolamine => (5Z,8Z,11Z,14Z,17Z)-eicosapentaenoate + ethanolamine (RHEA:35520)